Outer membrane channel protein CpnT (gene CPNT, UniProt A0A0H3MAA9, HMDBP12398)

Organism: Mycobacterium tuberculosis variant bovis BCG str. Pasteur 1173P2
EC: 3.2.2.5
Specific function: The N-terminal domain (NTD) forms an outer membrane channel and is used for uptake of nutrients across the outer membrane. Also confers susceptibility to structurally different antibiotics and antituberculosis drugs, and to toxic immune factors such as nitric oxide (NO). The C-terminal domain (TNT) is dispensable for normal growth in macrophages.
Domains: TNT (PF14021)

Gene Ontology:
Biological process: ion transport
Cellular component: cell outer membrane; pore complex; cell surface; extracellular region
Molecular function: NAD glycohydrolase activity; porin activity

References:
PMID 17372194, PMID 25645841